1-tetradecanoyl-sn-glycero-3-phosphocholine = 1-tetradecanoyl-sn-glycero-2,3-cyclic phosphate + choline
Rhea reaction RHEA:60604

Left side:
- 1-tetradecanoyl-sn-glycero-3-phosphocholine [1-myristoyl-sn-glycero-3-phosphocholine]: CHEBI:64489; formula C22H46NO7P, charge 0; SMILES CCCCCCCCCCCCCC(=O)OC[C@@H](O)COP(=O)([O-])OCC[N+](C)(C)C
Right side:
- 1-tetradecanoyl-sn-glycero-2,3-cyclic phosphate [1-myristoyl-sn-glycero-2,3-cyclic-phosphate(1−)]: CHEBI:143882; formula C17H32O6P, charge -1; SMILES CCCCCCCCCCCCCC(=O)OC[C@@H]1COP(=O)([O-])O1
- choline: CHEBI:15354; formula C5H14NO, charge 1; SMILES C[N+](C)(C)CCO
Reaction SMILES (left to right): [H][C@@](O)(COC(=O)CCCCCCCCCCCCC)COP(=O)([O-])OCC[N+](C)(C)C>>CCCCCCCCCCCCCC(=O)OC[C@@H]1COP(=O)([O-])O1.C[N+](C)(C)CCO
Status: approved, chemically balanced.
Specific form of: a 1-acyl-sn-glycero-3-phosphocholine = a 1-acyl-sn-glycero-2,3-cyclic phosphate + choline (RHEA:60700)

Enzymes curated in Swiss-Prot (2 proteins, 1 organisms):
- Loxosceles arizonica (Arizona brown spider): Dermonecrotic toxin LarSicTox-betaID1 (A0A0D4WTV1; experimental; PMID:25752604); Dermonecrotic toxin LarSicTox-alphaIB2bi (Q4ZFU2; experimental; PMID:25752604)

Literature: PMID:25752604
